Text mining of the figure suggests these Homo sapiens genes: TPH2, TDO2, IDO1, DDC, SLC18A2, SLC6A4

Caption: The pathways of tryptophan metabolism. In the serotonergic synaptic varicosity, tryptophan (Trp) enters the cell through an amino acid transporter, where it is primarily converted to 5-hydroxytryptophan (5-HTP) through the actions of the rate-limiting tryptophan hydroxylase 2 (TPH2). It is then converted to serotonin (5-hydroxytryptamine, 5-HT) by aromatic L-amino acid decarboxylase (AADC). Alternatively, tryptophan can enter the kynurenine (Kyn) pathway through metabolism by the ubiquitous indoleamine-2,3-dioxygenase enzyme (IDO) or the hepatic tryptophan-2,3-dioxygenase enzyme (not depicted). The vesicular monoamine transporter 2 (VMAT2) transports monoamines, including 5-HT, from the cellular cytosol into vesicles. Upon receiving a stimulus, 5-HT vesicles fuse with the plasma membrane, releasing 5-HT into the synaptic cleft, where it can activate 5-HT receptors on the target cell. 5-HT is then inactivated by reverse transport back into the presynaptic neuron through the actions of the serotonin reuptake transporter (SERT). There, it can either be recycled into vesicles or converted into the metabolite 5-hydroxyindoleacetic acid (5-HIAA) by the actions of monoamine oxidase (MAO).
Paper: Novel aspects of enteric serotonergic signaling in health and brain-gut disease. Andrew Del Colle, et al. Am J Physiol Gastrointest Liver Physiol. 2020 Jan 1;318(1):G130-G143. PMC6985840, F1
Pathway figure: Pathways of tryptophan metabolism
